C-Peptide as a Therapy for Type 1 Diabetes Mellitus
C-Peptide as a Therapy for Type 1 Diabetes Mellitus. Rachel L. Washburn, et al. Biomedicines. 2021 Mar;9(3):270. PMC8000702, F4

Effects of hyperglycemia leading to endothelial damage. Healthy endothelium (A) has signaling through the nuclear factor erythroid 2-related factor 2 (NFE2L2) pathway which increases production of catalase and superoxide dismutase (SOD1). Additionally, glutathione peroxidase 1 (GPX1) increases expression of glutathione peroxidase. Both of these processes decrease oxidative injury. Furthermore, endothelial nitric oxide synthase (eNOS) produces increased quantities of nitric oxide (NO), which in turn increases vasodilation allowing for healthy circulation. During endothelial dysfunction (B), hyperglycemia increases production of vasoactive substances including endothilin-1 (EDN1, a vasoconstrictor), von Willebrand factor (VWF, a circulating glycoprotein involved in coagulation), and plasminogen activator inhibitor-1 (PAI-1, an inhibitor of fibrinolysis). Thrombosis is increased during endothelial dysfunction through an increase in VWF and PAI-1. Endothelial cell proliferation and vasoconstriction are promoted by a decrease in NO production by eNOS [,,]. Additionally, an increase in angiotensin II (Ang II) pathway activation further promotes vasoconstriction. Endothelial activation (C) occurs when advanced glycation end-products (AGEs) bind AGEs Receptor (AGER) and activate the nuclear factor-κB (NF-κB) signaling pathway [,,,]. This upregulates expression of inflammatory markers and cellular adhesion molecules like intracellular adhesion molecule-1 (ICAM-1) and vascular cell adhesion molecule-1 (VCAM-1) to encourage macrophage (MΦ) adhesion and chemotaxis [,,,]. Moreover, IL-1B binds to its receptor on the endothelium and, along with AGEs binding, causes inflammation, proliferation, and oxidative stress.

Text mining of the figure suggests these Homo sapiens genes: GPX1, AGER, IL1B, VWF
Text mining of the figure suggests these Mus musculus genes: Gpx1, Ager, Il1b, Vwf
